Sodium Azide
Danio rerio, Comparative Toxicogenomics Database, MeSH D019810

Effects on cell and tissue processes:
- Sodium Azide results in decreased aerobic respiration, in Embryo, Nonmammalian, Mitochondria (PMID 28450151)
